Pathway figure: HMGB1 secreted by cardiac fibroblasts/myofibroblast under external stress contributed to collagen synthesis through autocrine pathway
Paper: Up-regulated HMGB1 in EAM directly led to collagen deposition by a PKCβ/Erk1/2-dependent pathway: cardiac fibroblast/myofibroblast might be another source of HMGB1. Zhaoliang Su, et al. J Cell Mol Med. 2014 Sep;18(9):1740-1751. PMC4196650, Fig. 7
Text mining of the figure suggests these Homo sapiens genes: HMGB1, MMP11, TIMP1, MMP17, MMP13, MMP9, MMP10, MMP7, MMP12, MMP20, MMP14, MMP24, MMP8, MMP21, MMP28, MMP19, MMP23B, MMP3, MMP25, MMP15, MMP2, MMP16, MMP27, MMP1
